NAD(+) biosynthesis in Aspergillus fumigatus (strain ATCC MYA-4609 / CBS 101355 / FGSC A1100 / Af293) (Neosartorya fumigata)

Class: Cofactor biosynthesis

Sub-pathway: quinolinate from L-kynurenine
Step 1 of 3: Kynurenine 3-monooxygenase, gene bna4, UniProt Q4WN75, EC 1.14.13.9
  L-kynurenine + NADPH + O2 + H(+) = 3-hydroxy-L-kynurenine + NADP(+) + H2O [RHEA:20545]
  Cofactors: FAD
  Location: Mitochondrion outer membrane
  Evidence for the pathway: by sequence model
Step 2 of 3: Kynureninase 1, gene bna5-1, UniProt Q4X1D4, EC 3.7.1.3
  L-kynurenine + H2O = anthranilate + L-alanine + H(+) [RHEA:16813]
  3-hydroxy-L-kynurenine + H2O = 3-hydroxyanthranilate + L-alanine + H(+) [RHEA:25143]
  Cofactors: pyridoxal 5'-phosphate
  Location: Cytoplasm
  Evidence for the pathway: by sequence model
Step 2 of 3: Kynureninase 2, gene bna5-2, UniProt Q4WPN0, EC 3.7.1.3
  L-kynurenine + H2O = anthranilate + L-alanine + H(+) [RHEA:16813]
  3-hydroxy-L-kynurenine + H2O = 3-hydroxyanthranilate + L-alanine + H(+) [RHEA:25143]
  Cofactors: pyridoxal 5'-phosphate
  Location: Cytoplasm
  Evidence for the pathway: by sequence model
Step 3 of 3: 3-hydroxyanthranilate 3,4-dioxygenase 1, gene bna1-1, UniProt Q4WCF1, EC 1.13.11.6
  3-hydroxyanthranilate + O2 = (2Z,4Z)-2-amino-3-carboxymuconate 6-semialdehyde [RHEA:17953]
  Cofactors: Fe(2+)
  Location: Cytoplasm
  Evidence for the pathway: by sequence model
Step 3 of 3: 3-hydroxyanthranilate 3,4-dioxygenase 2, gene bna1-2, UniProt Q4WZC3, EC 1.13.11.6
  3-hydroxyanthranilate + O2 = (2Z,4Z)-2-amino-3-carboxymuconate 6-semialdehyde [RHEA:17953]
  Cofactors: Fe(2+)
  Location: Cytoplasm
  Function: Catalyzes the oxidative ring opening of 3-hydroxyanthranilate to 2-amino-3-carboxymuconate semialdehyde, which spontaneously cyclizes to quinolinate.
  Evidence for the pathway: by sequence model
